Shichimotsukokato
KEGG drug D06976

## Properties
* Component: Japanese angelica root, Peony root, Cnidium rhizome, Rehmannia root, Uncaria hook, Astragalus root, Phellodendron bark

## Efficacy
* Antihypertensive

## Classification
* Therapeutic category of drugs in Japan > 5  Crude drugs and Chinese medicine formulations > 52  Traditional Chinese medicines > 520  Traditional Chinese medicines > 5200  Traditional Chinese medicines
* Classification of Japanese OTC drugs > Kampo preparations > 78 Kampo formulas (210 formulas)
* Risk category of Japanese OTC drugs > Second-class OTC drugs > TCM formulas > Shichimotsukokato
* Traditional Chinese Medicine in Japan > Formulas > Formulas for Qi > Sedative formulas
* Traditional Chinese Medicine in Japan > Formulas > Formulas for blood > Formulas for replenishing blood

## Comment
* Therapeutic category: 5200
* Product: D06976<JP>

## Cross-references
* PubChem: 51091318
